MNXR206853: reaction in the MetaNetX namespace

Reaction: octadecanoyl-CoA (MNXM1104352) + 2 H(+) (MNXM1) + sn-glycerol 3-phosphate (MNXM66) = CoA (MNXM727276) + LysoPA(18:0/0:0) (MNXM734213)
Mass and charge balanced.
Compounds:
- octadecanoyl-CoA (MNXM1104352; chebi:57394), C39H66N7O17P3S, charge -4, SMILES CCCCCCCCCCCCCCCCCC(=O)SCCNC(=O)CCNC(=O)[C@H](O)C(C)(C)COP(=O)([O-])OP(=O)([O-])OC[C@H]1O[C@@H](N2C=NC3=C2N=CN=C3N)[C@H](O)[C@@H]1OP(=O)([O-])[O-]
- H(+) (MNXM1; mnx:PROTON), H, charge 1, SMILES [H+]
- sn-glycerol 3-phosphate (MNXM66; chebi:57597), C3H7O6P, charge -2, SMILES O=P([O-])([O-])OC[C@H](O)CO
- CoA (MNXM727276; chebi:57287), C21H32N7O16P3S, charge -4, SMILES CC(C)(COP(=O)([O-])OP(=O)([O-])OC[C@H]1O[C@@H](N2C=NC3=C2N=CN=C3N)[C@H](O)[C@@H]1OP(=O)([O-])[O-])[C@@H](O)C(=O)NCCC(=O)NCCS
- LysoPA(18:0/0:0) (MNXM734213; chebi:170124), C21H43O7P, charge 0, SMILES CCCCCCCCCCCCCCCCCC(=O)OCC(O)COP(=O)(O)O

The same reaction in each source database:
- VMH SGAT: Stearoyl-CoA (n-C18:0CoA) + Glycerol 3-phosphate => Coenzyme A + 1-octadecanoyl-sn-glycerol 3-phosphate
